Cellular autophagy, the compelling roles in hearing function and dysfunction
Cellular autophagy, the compelling roles in hearing function and dysfunction. Huanzhi Wan, et al. Front Cell Neurosci. 2022;16:966202. PMC9561951, F2

The delicate balance of autophagy in cell survival and death. Autophagy is involved in the auditory pathway, which is reviewed exactly from the peripheral to the central auditory system. Autophagy is activated by Fox family members, BNIP3L, Urolithin A, PINK1, AMPK, DRP-1, rapamycin, SIRT1, and PRDX1 but inhibited by miR-34a, 3-MA, GSK3β, and mTORC1 signaling in cells suffering from aging, noise and ototoxic drugs. Some common stresses usually exist, such as ROS and LPS. Accumulated lipofuscin and disrupted nuclear translocation of TFEB are shown in degenerated SGNs with impaired autophagy; in contrast, SGN degeneration is ameliorated after restoring autophagy and promoting TFEB nuclear translocation. Furthermore, autophagy is thought to defend against damage to the auditory cortex caused by aging or ototoxicity. Autophagy can alleviate these conditions and protect cells, although controversy remains. Activation of autophagy by Pou4f3 mutation and NLRX1 mediation can accelerate the ototoxic potential of cisplatin in hair cells and HEI-OC1 cells. Most importantly, appropriate autophagy plays a vital role in maintaining the balance of cell homeostasis.

Possible Homo sapiens genes, matched automatically to the figure's text: FOXG1, BNIP3L, TFEB, ATG9A, GSK3B
